EC 4.2.1.1: carbonic anhydrase (BRENDA) (part 29 of 30)
Reaction: H2CO3 = CO2 + H2O

Del Prete, S.; De Luca, V.; De Simone, G.; Supuran, C.T.; Capasso, C. Cloning, expression and purification of the complete domain of the eta-carbonic anhydrase from Plasmodium falciparum (2016), J. Enzyme Inhib. Med. Chem., 31, 54-59 .
Organisms: Plasmodium falciparum
Protein: PF3D7_1140000 (Q8IHW5)
Natural substrates and products: H2CO3 <=> CO2 + H2O
Metals and ions: Zn2+ (required for activity, metalloenzyme)
Inhibitors (-): acetazolamide
Ki: 0.00017 mM for acetazolamide (truncated mutant PfCA1, pH 8.3, 22°C); 0.000366 mM for acetazolamide (enzyme PfCAdom, pH 8.3, 22°C)
kcat: 140000 s-1 for H2CO3 (truncated mutant PfCA1, pH 8.3, 22°C); 380000 s-1 for H2CO3 (enzyme PfCAdom, pH 8.3, 22°C)
kcat/KM: 5400 mM-1 s-1 for H2CO3 (truncated mutant PfCA1, pH 8.3, 22°C); 72000 mM-1 s-1 for H2CO3 (enzyme PfCAdom, pH 8.3, 22°C)
Function: evolution (the enzyme belongs to the superfamily of metalloenzymes); residue Thr477 in PfCAdom is crucial for its catalysis
Source tissue: gametocyte
Variants: generation of truncated mutant PfCA1 comprising 231 amino acids, the mutant shows 2.7fold lower kcat and a 13fold lower catalytic efficiency than enzyme PfCAdom
Subunits: x * 42300, about, enzyme PfCAdom, sequence calculation
pH optimum: 8.3 (assay at)
Temperature optimum: 22 °C (assay at room temperature)
Cloning: enzyme form PfCAdom comprising 358 amino acids (residue 181 to residue 538), recombinant expression of His-tagged enzyme PfCAdom
Application: drug development (superfamily of metalloenzymes carbonic anhydrases (CAs) has a potential as druggable enzymes to limit the development of Plasmodium falciparum gametocytes)
Names used: eta-carbonic anhydrase; PF3D7_1140000; PfCAdom

Perfetto, R.; Del Prete, S.; Vullo, D.; Carginale, V.; Sansone, G.; Barone, C.M.A.; Rossi, M.; Alasmary, F.A.S.; Osman, S.M.; AlOthman, Z.; Supuran, C.T.; Capasso, C. Cloning, expression and purification of the alpha-carbonic anhydrase from the mantle of the Mediterranean mussel, Mytilus galloprovincialis (2017), J. Enzyme Inhib. Med. Chem., 32, 1029-1035 .
Organisms: Mytilus galloprovincialis
Protein: A0A0N9FGL8
Natural substrates and products: H2CO3 <=> CO2 + H2O
Metals and ions: Zn2+ (the conserved three histidines, His94, His96, and His119 (hCA I numbering system) coordinate the Zn(II) ion that is crucial for catalysis)
Inhibitors (-): acetazolamide (the recombinant MgaCA shows a very similar acetazolamide inhibition features when compared to those of the native enzyme (MgaCA))
Ki: 0.000361 mM for acetazolamide (CO2 hydration, pH 8.3, 22°C, recombinant enzyme); 0.00038 mM for acetazolamide (CO2 hydration, pH 8.3, 22°C, native enzyme)
KM: the recombinant MgaCA shows a very similar kinetic features when compared to those of the native enzyme (MgaCA)
kcat: 410000 s-1 for CO2 (CO2 hydration, pH 8.3, 22°C, native enzyme); 420000 s-1 for CO2 (CO2 hydration, pH 8.3, 22°C, recombinant enzyme)
kcat/KM: 35000 mM-1 s-1 for CO2 (CO2 hydration, pH 8.3, 22°C, recombinant enzyme); 36000 mM-1 s-1 for CO2 (CO2 hydration, pH 8.3, 22°C, native enzyme)
Function: the full nucleotide sequence encoding for the native MgaCA shows an open reading frame of 255 amino acid residues containing the conserved three histidines, His94, His96, and His119 (hCA I numbering system), which coordinate the Zn(II) ion crucial for catalysis, and the two gate-keeper residues, the Glu106 and Thr199. The mussel enzyme has a residue of lysine as substituent of the proton shuttle residue His64, explaining the relatively low catalytic activity of the native MgaCA, with the following kinetic parameters for the CO2 hydration reaction; physiological function (in metazoans, the alpha-CA family is largely represented and plays a pivotal role in the deposition of calcium carbonate biominerals)
Source tissue: mantle
Subunits: monomer (1 * 32000, recombinant enzyme, SDS-PAGE); monomer or dimer (x * 50000, native enzyme, SDS-PAGE)
pH optimum: 8.3 (assay at)
Temperature optimum: 22 °C (assay at room temperature)
Cloning: recombinant expression of soluble His-tagged enzyme in Escherichia coli strain ArcticExpress (DE3)RIL
Names used: alpha-CA; alpha-carbonic anhydrase; CAII; carbonic anhydrase II; MgaCA

Soydan, E.; Gueler, A.; Biyik, S.; Sentuerk, M.; Supuran, C.T.; Ekinci, D. Carbonic anhydrase from Apis mellifera purification and inhibition by pesticides (2017), J. Enzyme Inhib. Med. Chem., 32, 47-50 .
Organisms: Apis mellifera
Natural substrates and products: H2CO3 <=> CO2 + H2O
Substrates and products: CO2 + H2O <=> H2CO3; the enzyme is also active in an esterase assay with 4-nitrophenylacetate as substrate
Metals and ions: Zn2+ (required, metalloenzyme)
Inhibitors (-): Atrazine; Carbaryl; carbofuran; propoxur; simazine; tebuconazole
IC50: AmCA inhibition by the pesticides is also measured (IC50 values) using an esterase assay with 4-nitrophenylacetate as substrate; 0.003 mM for tebuconazole (measured with hydration of CO2 activity assay, pH and temperature not specified in the publication); 0.0031 mM for Carbaryl (measured with hydration of CO2 activity assay, pH and temperature not specified in the publication); 0.0087 mM for carbofuran (measured with hydration of CO2 activity assay, pH and temperature not specified in the publication); 0.0165 mM for Atrazine (measured with hydration of CO2 activity assay, pH and temperature not specified in the publication); 0.0273 mM for simazine (measured with hydration of CO2 activity assay, pH and temperature not specified in the publication); 0.0321 mM for propoxur (measured with hydration of CO2 activity assay, pH and temperature not specified in the publication)
Specific activity: 175 EU/mg protein activity in CO2 hydration reaction, purified native enzyme, pH and temperature not specified in the publication
Source tissue: spermatheca
Subunits: x * 32000, SDS-PAGE
Purification: native enzyme 35fold from spermatheca by L-tyrosine-sulfanylamide affinity chromatography, elution with 1 M NaCl/25 mM Na2HPO4, pH 6.3
Names used: Am CA; AmCA

Perfetto, R.; Del Prete, S.; Vullo, D.; Sansone, G.; Barone, C.; Rossi, M.; Supuran, C.T.; Capasso, C. Biochemical characterization of the native alpha-carbonic anhydrase purified from the mantle of the Mediterranean mussel, Mytilus galloprovincialis (2017), J. Enzyme Inhib. Med. Chem., 32, 632-639 .
Organisms: Mytilus galloprovincialis
Protein: A0A0N9FGL8
Natural substrates and products: H2CO3 <=> CO2 + H2O
Substrates and products: 4-nitrophenylacetate is used as activity assay substrate
Metals and ions: Zn2+ (the metalloenzyme, the Zn(II) ion is crucial for catalysis, the enzyme sequence contains the three His residues acting as zinc ligands)
Inhibitors (-): acetazolamide
Ki: 0.00038 mM for acetazolamide (CO2 hydration, pH 8.3, 22°C, native enzyme)
KM: stopped-flow technique, kinetic analysis
Function: the Mytilus galloprovincialis alpha-CA sequence contains the three His residues (His94, His96, and His119) acting as zinc ligands and the gate-keeper residues present in all alpha-CAs (Glu106 and Thr199), but has a Lys in position 64 and not a His as proton shuttling residue; physiological function (the Mytilus galloprovincialis alpha-CA is involved in pH regulation and/or in the delivery of bicarbonate helping the mussel during the formation of the shell)
Localisation: cytoplasm
Source tissue: mantle
Subunits: monomer or dimer (x * 50000, native enzyme, SDS-PAGE, x * 26000, about, sequence calculation); primary structure analysis
Molecular weight: 50000 Da (native enzyme, native PAGE)
pH optimum: 8.3 (assay at)
Temperature optimum: 22 °C (assay at room temperature)
Purification: native soluble enzyme from mantle by ammonium sulfate fractionation, anion exchange chromatography, and pAMBS affinity chromatography, to homogeneity
Names used: alpha-CA; alpha-carbonic anhydrase; CAII; carbonic anhydrase II; MgaCA

Alper Tuerkoglu, E.; Sentuerk, M.; Supuran, C.T.; Ekinci, D. Carbonic anhydrase inhibitory properties of some uracil derivatives (2017), J. Enzyme Inhib. Med. Chem., 32, 74-77 .
Organisms: Homo sapiens
Protein: CA1 (P00915), CA2 (P00918)
Natural substrates and products: H2CO3 <=> CO2 + H2O
Metals and ions: Zn2+ (required, metalloenzyme)
Inhibitors (-): 1,3-dimethylpyrimidine-2,4(1H,3H)-dione (inhibition of isozyme hCA I; inhibition of isozyme hCA II); 5,6-diamino-1,3-dimethyluracil (inhibition of isozyme hCA I; inhibition of isozyme hCA II); 5-(hydroxymethyl)pyrimidine-2,4(1H,3H)-dione (inhibition of isozyme hCA I); 5-bromo-1-(4-methylbenzene-1-sulfonyl)pyrimidine-2,4(1H,3H)-dione (inhibition of isozyme hCA I; inhibition of isozyme hCA II); 5-bromo-1-(methanesulfonyl)pyrimidine-2,4(1H,3H)-dione (inhibition of isozyme hCA I; inhibition of isozyme hCA II); 5-fluorouracil; 6-amino-1,3-dimethyluracil (inhibition of isozyme hCA I; inhibition of isozyme hCA II); 6-amino-5-bromouracil; 6-amino-5-chlorouracil; 6-methylpyrimidine-2,4(1H,3H)-dione (inhibition of isozyme hCA I); Benzene; benzene-1,2-diol (inhibition of isozyme hCA I); benzene-1,3-diol (inhibition of isozyme hCA I); catechol (inhibition of isozyme hCA II); Isoorotic acid (inhibition of isozyme hCA I; inhibition of isozyme hCA II); some uracil derivatives have carbonic anhydrase inhibitory properties, overview; some uracil derivatives have carbonic anhydrase inhibitory properties, overview; Orotic acid (inhibition of isozyme hCA I; inhibition of isozyme hCA II); phenol (inhibition of isozyme hCA I; inhibition of isozyme hCA II); resorcinol (inhibition of isozyme hCA II)
Ki: 0.000085 mM for 6-amino-1,3-dimethyluracil (pH 7.4, temperature not specified in the publication); 0.0001035 mM for 5,6-diamino-1,3-dimethyluracil (pH 7.4, temperature not specified in the publication); 0.0001715 mM for 6-amino-1,3-dimethyluracil (pH 7.4, temperature not specified in the publication); 0.000236 mM for 5,6-diamino-1,3-dimethyluracil (pH 7.4, temperature not specified in the publication); 0.0004585 mM for Isoorotic acid (pH 7.4, temperature not specified in the publication); 0.0007325 mM for Orotic acid (pH 7.4, temperature not specified in the publication); 0.0055 mM for phenol (pH 7.4, temperature not specified in the publication); 0.0077 mM for resorcinol (pH 7.4, temperature not specified in the publication); 0.0099 mM for catechol (pH 7.4, temperature not specified in the publication); 0.0102 mM for phenol (pH 7.4, temperature not specified in the publication); 0.01083 mM for 5-bromo-1-(4-methylbenzene-1-sulfonyl)pyrimidine-2,4(1H,3H)-dione (pH 7.4, temperature not specified in the publication); 0.02888 mM for 5-bromo-1-(4-methylbenzene-1-sulfonyl)pyrimidine-2,4(1H,3H)-dione (pH 7.4, temperature not specified in the publication); 0.04951 mM for 5-(hydroxymethyl)pyrimidine-2,4(1H,3H)-dione (pH 7.4, temperature not specified in the publication); 0.05776 mM for 6-methylpyrimidine-2,4(1H,3H)-dione (pH 7.4, temperature not specified in the publication); 0.1664 mM for 1,3-dimethylpyrimidine-2,4(1H,3H)-dione (pH 7.4, temperature not specified in the publication); 0.3162 mM for 1,3-dimethylpyrimidine-2,4(1H,3H)-dione (pH 7.4, temperature not specified in the publication); 0.428 mM for 5-bromo-1-(methanesulfonyl)pyrimidine-2,4(1H,3H)-dione (pH 7.4, temperature not specified in the publication); 0.645 mM for 5-bromo-1-(methanesulfonyl)pyrimidine-2,4(1H,3H)-dione (pH 7.4, temperature not specified in the publication); 0.795 mM for benzene-1,3-diol (pH 7.4, temperature not specified in the publication); 1.432 mM for Isoorotic acid (pH 7.4, temperature not specified in the publication); 1.682 mM for Orotic acid (pH 7.4, temperature not specified in the publication); 4.003 mM for benzene-1,2-diol (pH 7.4, temperature not specified in the publication)
pH optimum: 7.4 (assay at)
Names used: hCA I; HCA II

Bouchouit, M.; Bouacida, S.; Zouchoune, B.; Merazig, H.; Bua, S.; Bouaziz, Z.; Le Borgne, M.; Supuran, C.T.; Bouraiou, A. Synthesis, X-ray structure, in silico calculation, and carbonic anhydrase inhibitory properties of benzylimidazole metal complexes (2018), J. Enzyme Inhib. Med. Chem., 33, 1150-1159 .
Organisms: Homo sapiens
Protein: CA1 (P00915), CA2 (P00918)
Natural substrates and products: H2CO3 <=> CO2 + H2O
Inhibitors (-): acetazolamide; synthesis, X-ray structure, in silico calculation, and carbonic anhydrase inhibitory properties of benzylimidazole metal complexes, i.e. three coordination compounds of formula [M(bmim)2Cl2], crystal structures of metal complexes, overview. Each complex incorporates 1-benzyl-2-methylimidazole (bmim) as ligand. The coordination polyhedron around the metal center for all complexes has a quasi-regular tetragonal geometry. In the 1-benzyl-2-methylimidazole ligand, imidazole moiety is connected to phenyl cycle via a methylene linker. Density functional theory calculations are carried out on the title compounds, with Co2+, Zn2+, and Hg2+, and as well on hypothetical complexes (with Cu2+, Ni2+) in order to elucidate their electronic and molecular structure. All three complxes do not inhibit the enzyme significantly; synthesis, X-ray structure, in silico calculation, and carbonic anhydrase inhibitory properties of benzylimidazole metal complexes, i.e. three coordination compounds of formula [M(bmim)2Cl2], crystal structures of metal complexes, overview. Each complex incorporates 1-benzyl-2-methylimidazole (bmim) as ligand. The coordination polyhedron around the metal center for all complexes has a quasi-regular tetragonal geometry. In the 1-benzyl-2-methylimidazole ligand, imidazole moiety is connected to phenyl cycle via a methylene linker. Density functional theory calculations are carried out on the title compounds, with Co2+, Zn2+, and Hg2+, and as well on hypothetical complexes (with Cu2+, Ni2+) in order to elucidate their electronic and molecular structure. Only compound [Hg(bmim)2Cl2] exhibits a modest inhibitory effect against enzyme hCA I, probably due to the affinity of Hg(II) for His residues at the entrance of the active site cavity; [Co(1-benzyl-2-methylimidazole)2Cl2]; [Hg(1-benzyl-2-methylimidazole)2Cl2]; [Zn(1-benzyl-2-methylimidazole)2Cl2]
IC50: 0.000019 mM for acetazolamide (pH 7.5, 22°C); 0.00025 mM for acetazolamide (pH 7.5, 22°C); 0.000559 mM for [Co(1-benzyl-2-methylimidazole)2Cl2] (pH 7.5, 22°C); 0.0309 mM for [Zn(1-benzyl-2-methylimidazole)2Cl2] (pH 7.5, 22°C); 0.05 mM for [Co(1-benzyl-2-methylimidazole)2Cl2] (above, pH 7.5, 22°C); 0.05 mM for [Zn(1-benzyl-2-methylimidazole)2Cl2] (above, pH 7.5, 22°C); 0.05 mM for [Hg(1-benzyl-2-methylimidazole)2Cl2] (above, pH 7.5, 22°C)
pH optimum: 7.5 (assay at)
Temperature optimum: 22 °C (assay at room temperature)
Names used: hCA I; HCA II

Moeker, J.; Mahon, B.P.; Bornaghi, L.F.; Vullo, D.; Supuran, C.T.; McKenna, R.; Poulsen, S.A. Structural insights into carbonic anhydrase IX isoform specificity of carbohydrate-based sulfamates (2014), J. Med. Chem., 57, 8635-8645 .
Organisms: Homo sapiens
Protein: CA9 (Q16790)
Natural substrates and products: H2CO3 <=> CO2 + H2O
Metals and ions: Zn2+ (required, metalloenzyme)
Inhibitors (-): methyl N-[(2,3,4,6-Tetra-O-acetyl-beta-D-glucosyl)sulfonyl]-L-4'-sulfamoylprolinate; methyl N-[(2,3,4,6-tetra-O-acetyl-beta-D-glucosyl)sulfonyl]-L-sulfamoylserinate; development and synthesis of a class of CA IX inhibitors that comprise a sulfamate as the zinc binding group, a variable linker, and a carbohydrate tail moiety; N-2'-sulfamoylethyl-S-(2,3,4,6-tetra-O-acetyl-1-thio-beta-D-glucopyranosyl)sulfonamide; N-3'-R-sulfamoylpyrrolidinyl-S-(1-thio-beta-D-glucopyranosyl)sulfonamide; N-3'-R-sulfamoylpyrrolidinyl-S-(2,3,4,6-tetra-O-acetyl-1-thio-beta-D-glucopyranosyl)sulfonamide; N-3'-sulfamoylpropyl-S-(1-thio-beta-D-glucopyranosyl)sulfonamide; N-3'-sulfamoylpropyl-S-(2,3,4,6-tetra-O-acetyl-1-thio-beta-D-glucopyranosyl)sulfonamide; N-4'-sulfamoylpiperidinyl-S-(1-thio-beta-D-glucopyranosyl)sulfonamide; N-4'-sulfamoylpiperidinyl-S-(2,3,4,6-tetra-O-acetyl-1-thio-beta-D-glucopyranosyl)sulfonamide; N-5'-sulfamoylpentyl-S-(1-thio-beta-D-glucopyranosyl)sulfonamide; N-5'-sulfamoylpentyl-S-(2,3,4,6-tetra-O-acetyl-1-thio-beta-D-glucopyranosyl)sulfonamide
Names used: CA IX; carbonic anhydrase IX

Karakostis, K.; Costa, C.; Zito, F.; Bruemmer, F.; Matranga, V. Characterization of an alpha type carbonic anhydrase from Paracentrotus lividus sea urchin embryos (2016), Mar. Biotechnol., 18, 384-395 .
Organisms: Paracentrotus lividus
Protein: A0A193PYR8 (collected from the Northwestern coast of Sicily (Mediterranean Sea))
Natural substrates and products: H2CO3 <=> CO2 + H2O
Substrates and products: activity measurement by colorimetric reaction with P-nitrophenyl acetate as substrate
Metals and ions: Zn2+ (required, metalloenzyme, three histidine residues predicted to form the Zn2+ coordination center, H233, H235, and H258, are conserved in Pl-CAN)
Function: evolution (phylogenetic analysis indicates that Pl-CAN is evolutionarily closer to humans among chordates than to other species); three histidine residues predicted to form the Zn2+ coordination center, H233, H235, and H258, are conserved in Pl-CAN, together with four additional sites, H206, Q231, E245, and T340
Source tissue: embryo (Pl-can temporal and spatial expression profiles, analyzed throughout embryo development by comparative quantitative PCR and whole-mount in situ hybridization (WMISH), shows that Pl-can mRNA is specifically expressed in the primary mesenchyme cells of the embryo and levels increase along with the growth of the embryonic skeleton, reaching a peak at the pluteus stage); gastrula; pluteus
Post-translational modification: proteolytic modification (a signal peptide of 21 amino acids is identified at the N-terminal of the protein (MNAYILLSLTTLTVLYQECLG), followed by a cleavage site between the G21 and A22 residues, suggesting that Pl-CAN is a secreted protein)
Subunits: x * 48500, recombinant premature enzyme, SDS-PAGE, x * 46200, recombinant mature enzyme, SDS-PAGE; in addition to the alpha-type CA-specific domain, the enzyme has a glycine-rich region at the N-terminal of the molecule functional domains
pH optimum: 8.2 (assay at)
pI: 6.83 (sequence calculation)
Cloning: gene Ca, DNA and amino acid sequence determination and analysis, phylogenetic analysis and tree, comparative real-time quantitative PCR, recombinant expression of His6-tagged enzyme in Escherichia coli strain BL21(DE3)
Purification: recombinant His6-tagged enzyme from Escherichia coli strain BL21(DE3) by nickel affinity chromatography, ultrafiltration, and dialysis
Names used: Pl-can

Bhatt, A.; Mondal, U.K.; Supuran, C.T.; Ilies, M.A.; McKenna, R. Crystal structure of carbonic anhydrase II in complex with an activating ligand implications in neuronal function (2018), Mol. Neurobiol., 55, 7431-7437 .
Organisms: Homo sapiens
Protein: CA2 (P00918)
Natural substrates and products: H2CO3 <=> CO2 + H2O
Metals and ions: Zn2+ (required, metalloenzyme)
Activators (+): 4-methylimidazole (enzyme bound structure, PDB ID 4HEY); CAA12i (carbonic anhydrase activator 12i, enzyme binding structure determination and analysis, the location of the imidazole moiety in both conformations of CAA12i flips between two small hydrophobic cavities flanking Phe131. This movement may be analogous to the movement observed with His64 as it performs its proton-shuttling function. Conformation A may represent the in conformation of His64, as this position forms an extension of the proton wire network. In conformation B, the CAA12i tail moiety is extended away from the proton network, and this may be analogous to the out conformation of His64. Overall, the crystal structure of this CAA12i ligand indicates possible transient motion that may be essential to its activation function); histamine (enzyme bound structure, PDB ID 1AVN); histidine (enzyme bound structure, PDB ID 2ABE); proposed mechanism of CA enzyme activation by the compounds; phenylalanine (enzyme bound structure, PDB ID 2FMG)
Inhibitors (-): 1-[2-(1H-imidazol-5-yl)ethyl]-4-methyl-2,6-di(propan-2-yl)pyridin-1-ium hexafluorophosphate; N'',N'''-bis[(E)-(2,3,4-trihydroxyphenyl)methylidene]carbonic dihydrazide; N'',N'''-bis[(E)-(2,3-dihydroxyphenyl)methylidene]carbonic dihydrazide; N'',N'''-bis[(E)-(2,4,6-trihydroxyphenyl)methylidene]carbonic dihydrazide; N'',N'''-Bis[(E)-(2,4-dichlorophenyl)methylidene]carbonic dihydrazide; N'',N'''-bis[(E)-(2,5-dihydroxyphenyl)methylidene]carbonic dihydrazide; N'',N'''-bis[(E)-(2,6-dichlorophenyl)methylidene]carbonic dihydrazide (mixed-type inhibition); N'',N'''-bis[(E)-(2-bromophenyl)methylidene]carbonic dihydrazide; N'',N'''-bis[(E)-(2-chloro-5-nitrophenyl)methylidene]carbonic dihydrazide (mixed-type inhibition); N'',N'''-bis[(E)-(2-chlorophenyl)methylidene]carbonic dihydrazide (mixed-type inhibition); N'',N'''-bis[(E)-(2-fluorophenyl)methylidene]carbonic dihydrazide; N'',N'''-bis[(E)-(2-hydroxy-3-methoxyphenyl)methylidene]carbonic dihydrazide; N'',N'''-bis[(E)-(2-hydroxy-5-methoxyphenyl)methylidene]carbonic dihydrazide; N'',N'''-bis[(E)-(2-hydroxyphenyl)methylidene]carbonic dihydrazide; N'',N'''-bis[(E)-(2-methoxyphenyl)methylidene]carbonic dihydrazide; N'',N'''-bis[(E)-(2-nitrophenyl)methylidene]carbonic dihydrazide (mixed-type inhibition); N'',N'''-bis[(E)-(3,4-dimethoxyphenyl)methylidene]carbonic dihydrazide; N'',N'''-bis[(E)-(3-ethoxy-2-hydroxyphenyl)methylidene]carbonic dihydrazide; N'',N'''-bis[(E)-(3-hydroxyphenyl)methylidene]carbonic dihydrazide; N'',N'''-bis[(E)-(3-methoxyphenyl)methylidene]carbonic dihydrazide; N'',N'''-bis[(E)-(4-bromophenyl)methylidene]carbonic dihydrazide (mixed-type inhibition); N'',N'''-bis[(E)-(4-chlorophenyl)methylidene]carbonic dihydrazide; N'',N'''-bis[(E)-(4-fluorophenyl)methylidene]carbonic dihydrazide; N'',N'''-bis[(E)-(4-hydroxyphenyl)methylidene]carbonic dihydrazide; N'',N'''-bis[(E)-(4-methoxyphenyl)methylidene]carbonic dihydrazide; N'',N'''-bis[(E)-(4-nitrophenyl)methylidene]carbonic dihydrazide (mixed-type inhibition); N'',N'''-bis[(E)-(5-bromo-2-hydroxyphenyl)methylidene]carbonic dihydrazide; N'',N'''-bis[(E)-phenylmethylidene]carbonic dihydrazide
Ki: 0.00178 mM for N'',N'''-bis[(E)-(2,6-dichlorophenyl)methylidene]carbonic dihydrazide (pH 7.4, 25°C); 0.00181 mM for N'',N'''-bis[(E)-(2-nitrophenyl)methylidene]carbonic dihydrazide (pH 7.4, 25°C); 0.00235 mM for N'',N'''-bis[(E)-(4-nitrophenyl)methylidene]carbonic dihydrazide (pH 7.4, 25°C); 0.00252 mM for N'',N'''-bis[(E)-(4-bromophenyl)methylidene]carbonic dihydrazide (pH 7.4, 25°C); 0.00358 mM for N'',N'''-bis[(E)-(2-chloro-5-nitrophenyl)methylidene]carbonic dihydrazide (pH 7.4, 25°C); 0.00412 mM for N'',N'''-bis[(E)-(2-chlorophenyl)methylidene]carbonic dihydrazide (pH 7.4, 25°C)
IC50: 0.00133 mM for N'',N'''-bis[(E)-(4-nitrophenyl)methylidene]carbonic dihydrazide (pH 7.4, 25°C); 0.00137 mM for N'',N'''-bis[(E)-(2-chloro-5-nitrophenyl)methylidene]carbonic dihydrazide (pH 7.4, 25°C); 0.00146 mM for N'',N'''-bis[(E)-(2,6-dichlorophenyl)methylidene]carbonic dihydrazide (pH 7.4, 25°C); 0.00185 mM for N'',N'''-bis[(E)-(2-nitrophenyl)methylidene]carbonic dihydrazide (pH 7.4, 25°C); 0.00232 mM for N'',N'''-bis[(E)-(4-bromophenyl)methylidene]carbonic dihydrazide (pH 7.4, 25°C); 0.00233 mM for N'',N'''-bis[(E)-(2-chlorophenyl)methylidene]carbonic dihydrazide (pH 7.4, 25°C); 0.00267 mM for N'',N'''-Bis[(E)-(2,4-dichlorophenyl)methylidene]carbonic dihydrazide (pH 7.4, 25°C); 0.00396 mM for N'',N'''-bis[(E)-(2-bromophenyl)methylidene]carbonic dihydrazide (pH 7.4, 25°C)
Function: physiological function (carbonic anhydrase (CA) plays a key role in neuronal signaling, providing bicarbonate and proton ions for GABAergic and glutamatergic neuronal function. Activation of CA isoforms expressed in neurons have been shown to have implications in the prognosis of Alzheimer's disease and dementia, while inhibitors of CAs are clinically used in the treatment of epilepsy, emphasizing the importance of this family of enzymes in both disease and normal neuronal function)
Source tissue: isozyme human CA II is ubiquitously-expressed; neuron
Crystal structure: purified recombinant human CA II in complex with imidazole-based activator CAA12i, hanging drop vapor diffusion method, mixing of 10 mg/ml protein and 0.2 mM ligand in 50 mM Tris-HCl, pH 7.8, with reservoir solution, containing 50 mM Tris HCl and 1.3 M sodium citrate, pH 7.4, in a 1:1 ratio, 23°C, 7 days without agitation, X-ray diffraction structure determination and analysis at 1.6 A resolution
Cloning: gene CA2, recombinant expression of the enzyme in Escherichia coli strain BL21(DE3)
Purification: recombinant enzyme from Escherichia coli strain BL21(DE3) by 4-aminomethylbenzenesulfonamide agarose affinity chromatography and ultrafiltration
Names used: alpha-CA; CA II; CA2; carbonic anhydrase 2; carbonic anhydrase II

Warden, A.C.; Williams, M.; Peat, T.S.; Seabrook, S.A.; Newman, J.; Dojchinov, G.; Haritos, V.S. Rational engineering of a mesohalophilic carbonic anhydrase to an extreme halotolerant biocatalyst (2015), Nat. Commun., 6, 10278 .
Organisms: Homo sapiens
Protein: CA2 (P00918)
Natural substrates and products: H2CO3 <=> CO2 + H2O
Substrates and products: esterase activity assay with 4-nitrophenyl acetate as substrate for determination of activity of wild-type and mutant enzymes
Metals and ions: distribution of cations and anions within 3 A of the enzyme surface, overview; Na+ (a key role for sodium ions in increasing halotolerant enzyme stability largely through interactions with the highly ordered first Na+ hydration shell, molecular dynamics calculations, overview. Very strong activation by Na2SO4 of all enzymes, especially of mutant M4, slight activation by NaCl, overview); Zn2+ (required, metalloenzyme)
Inhibitors (-): nitrate (mutants M3 and M4 are more resistent against inhibition by nitrate compared to wild-type and mutants M1 and M2); SDS (the wild-type enzyme is inactivated at 0.4% w/v, the mutant enzymes are more stable showing residual activity at that concentration)
IC50: 0.01 mM for nitrate (pH 7.5, 20°C, inhibition of CO2 hydration reaction)
Specific activity: esterase activity measurements of wild-type and mutant enzymes, pH 8.5, substrate 4-nitrophenyl acetate
Function: a key role for sodium ions in increasing halotolerant enzyme stability largely through interactions with the highly ordered first Na+ hydration shell, molecular dynamics calculations, overview
Variants: G8D/K18E/N24D/K36D/V39D/V50D/R57D/N62D/Q74E/T85D/Q136E/K169E/N177D/N186E/Q220E/L238E/N252D/Q254E (site-directed mutagenesis, mutant M4, shows reduced activity but increased thermostability and halostability compared to wild-type enzyme. The successful redesign of a mesohalophile enzyme to an extremely halotolerant orthologue, that is, one that is active at 3M NaCl and above. Role of Na+ in stabilizing M4 structure, molecular dynamics simulations, overview); G8D/K36D/V50D/N62D/Q136E/L238E (site-directed mutagenesis, mutant M2, shows reduced activity but increased thermostability and halostability compared to wild-type enzyme); G8D/N24D/K36D/V39D/V50D/R57D/N62D/Q74E/Q136E/K169E/L238E/N252D (site-directed mutagenesis, mutant M3, shows reduced activity but increased thermostability compared to wild-type enzyme); halotolerance can be generated in an enzyme solely by modifying surface residues. Rational design of carbonic anhydrase II is undertaken in three stages replacing 18 residues in total, crystal structures confirm changes are confined to surface residues. Catalytic activities and thermal unfolding temperatures of the designed enzymes increase at high salt concentrations demonstrating their shift to halotolerance, whereas the opposite response is found in the wild-type enzyme. Molecular dynamics calculations, overview; N24D/V39D/R57D/Q74E/K169E/N252D (site-directed mutagenesis, mutant M3, shows reduced activity but increased thermostability and halostability compared to wild-type enzyme); N62D (site-directed mutagenesis)
Subunits: secondary structure stability of wild-type and mutant enzymes in SDS, overview
pH optimum: 8.5 (assay at)
Temperature optimum: 42.5 °C (mutant M4); 50 °C (mutants M2 and M3); 66.5 °C (mutant M1); 67.5 °C (wild-type enzyme)
Thermal stability: thermal stability and thermal unfolding analyses of wild-type enzyme and mutants M1-M4, overview
Stability: a key role for sodium ions in increasing halotolerant enzyme stability largely through interactions with the highly ordered first Na+ hydration shell, molecular dynamics calculations, overview
Crystal structure: purified recombinant wild-type enzyme and mutants M1-M4, X-ray diffraction structure determination and analysis at resolutions of 1.62-2.29 A
Cloning: gene CA2, recombinant expression of wild-type and mutant enzymes in Escherichia coli
Purification: recombinant wild-type and mutant enzymes from Escherichia coli
Names used: CAII; carbonic anhydrase II; mesohalophilic carbonic anhydrase

Cau, Y.; Mori, M.; Supuran, C.T.; Botta, M. Mycobacterial carbonic anhydrase inhibition with phenolic acids and esters kinetic and computational investigations (2016), Org. Biomol. Chem., 14, 8322-8330 .
Organisms: Mycobacterium tuberculosis, Mycobacterium tuberculosis ATCC 25618, Mycobacterium tuberculosis H37Rv
Protein: Rv3273 (P96878) [Mycobacterium tuberculosis, Mycobacterium tuberculosis ATCC 25618, Mycobacterium tuberculosis H37Rv]
Natural substrates and products: H2CO3 <=> CO2 + H2O [Mycobacterium tuberculosis, Mycobacterium tuberculosis H37Rv, Mycobacterium tuberculosis ATCC 25618]
Substrates and products: enzyme activity measurement by stopped-flow CO2 hydrase assay [Mycobacterium tuberculosis, Mycobacterium tuberculosis H37Rv, Mycobacterium tuberculosis ATCC 25618]
Metals and ions: Zn2+ (required, metalloenzyme) [Mycobacterium tuberculosis]
Inhibitors (-): (2E)-3-(3,4-dihydroxyphenyl)prop-2-enoic acid [Mycobacterium tuberculosis]; (2E)-3-(4-hydroxy-3-methoxyphenyl)prop-2-enoic acid [Mycobacterium tuberculosis]; 2-(3-hydroxyphenyl)ethyl (2E)-3-(4-hydroxy-3-methoxyphenyl)prop-2-enoate [Mycobacterium tuberculosis]; 2-(3-hydroxyphenyl)ethyl (2E)-3-(4-hydroxyphenyl)prop-2-enoate [Mycobacterium tuberculosis]; 2-(4-hydroxyphenyl)ethyl (2E)-3-(3-hydroperoxy-4-hydroxyphenyl)prop-2-enoate [Mycobacterium tuberculosis]; 2-(4-hydroxyphenyl)ethyl (2E)-3-(4-hydroxyphenyl)prop-2-enoate [Mycobacterium tuberculosis]; 2-[3-[2-(3-hydroxyphenyl)ethoxy]phenyl]ethyl (2E)-3-(3,4-dihydroxyphenyl)prop-2-enoate [Mycobacterium tuberculosis]; 2-[4-[2-(4-hydroxyphenyl)ethoxy]phenyl]ethyl (2E)-3-(3,4-dihydroxyphenyl)prop-2-enoate [Mycobacterium tuberculosis]; 4-coumaric acid [Mycobacterium tuberculosis]; benzyl (2E)-3-(3-hydroperoxy-4-hydroxyphenyl)prop-2-enoate [Mycobacterium tuberculosis]; benzyl 4-coumarate [Mycobacterium tuberculosis]; inhibitor molecular docking simulations using the three-dimensional structure of the thiocyanate-bound Mtb Rv1248 enzyme, PDB ID 1YLK, binding structures, overview; inhibitor molecular docking simulations using the three-dimensional structure of the thiocyanate-bound Mtb Rv3588c enzyme, PDB ID 2A5V, binding structures, overview [Mycobacterium tuberculosis]
Ki: 0.00184 mM for benzyl 4-coumarate (pH 8.3, 25°C, recombinant enzyme) [Mycobacterium tuberculosis]; 0.00187 mM for 2-(4-hydroxyphenyl)ethyl (2E)-3-(4-hydroxyphenyl)prop-2-enoate (pH 8.3, 25°C, recombinant enzyme) [Mycobacterium tuberculosis]; 0.0023 mM for 2-(3-hydroxyphenyl)ethyl (2E)-3-(4-hydroxyphenyl)prop-2-enoate (pH 8.3, 25°C, recombinant enzyme) [Mycobacterium tuberculosis]; 0.00232 mM for 2-(3-hydroxyphenyl)ethyl (2E)-3-(4-hydroxy-3-methoxyphenyl)prop-2-enoate (pH 8.3, 25°C, recombinant enzyme) [Mycobacterium tuberculosis]; 0.0024 mM for (2E)-3-(4-hydroxy-3-methoxyphenyl)prop-2-enoic acid (pH 8.3, 25°C, recombinant enzyme) [Mycobacterium tuberculosis]; 0.00269 mM for 4-coumaric acid (pH 8.3, 25°C, recombinant enzyme) [Mycobacterium tuberculosis]; 0.00319 mM for benzyl (2E)-3-(3-hydroperoxy-4-hydroxyphenyl)prop-2-enoate (pH 8.3, 25°C, recombinant enzyme) [Mycobacterium tuberculosis]; 0.0032 mM for 2-(4-hydroxyphenyl)ethyl (2E)-3-(3-hydroperoxy-4-hydroxyphenyl)prop-2-enoate (pH 8.3, 25°C, recombinant enzyme) [Mycobacterium tuberculosis]; 0.00378 mM for benzyl 4-coumarate (pH 8.3, 25°C, recombinant enzyme) [Mycobacterium tuberculosis]; 0.00395 mM for 2-[3-[2-(3-hydroxyphenyl)ethoxy]phenyl]ethyl (2E)-3-(3,4-dihydroxyphenyl)prop-2-enoate (pH 8.3, 25°C, recombinant enzyme) [Mycobacterium tuberculosis]; 0.00433 mM for 4-coumaric acid (pH 8.3, 25°C, recombinant enzyme) [Mycobacterium tuberculosis]; 0.00451 mM for benzyl (2E)-3-(3-hydroperoxy-4-hydroxyphenyl)prop-2-enoate (pH 8.3, 25°C, recombinant enzyme) [Mycobacterium tuberculosis]; 0.00467 mM for 2-(4-hydroxyphenyl)ethyl (2E)-3-(4-hydroxyphenyl)prop-2-enoate (pH 8.3, 25°C, recombinant enzyme) [Mycobacterium tuberculosis]; 0.00469 mM for 2-(3-hydroxyphenyl)ethyl (2E)-3-(4-hydroxy-3-methoxyphenyl)prop-2-enoate (pH 8.3, 25°C, recombinant enzyme) [Mycobacterium tuberculosis]; 0.00504 mM for benzyl 4-coumarate (pH 8.3, 25°C, recombinant enzyme) [Mycobacterium tuberculosis]; 0.0051 mM for 2-[4-[2-(4-hydroxyphenyl)ethoxy]phenyl]ethyl (2E)-3-(3,4-dihydroxyphenyl)prop-2-enoate (pH 8.3, 25°C, recombinant enzyme) [Mycobacterium tuberculosis]; 0.00513 mM for 2-(4-hydroxyphenyl)ethyl (2E)-3-(4-hydroxyphenyl)prop-2-enoate (pH 8.3, 25°C, recombinant enzyme) [Mycobacterium tuberculosis]; 0.00532 mM for 2-[4-[2-(4-hydroxyphenyl)ethoxy]phenyl]ethyl (2E)-3-(3,4-dihydroxyphenyl)prop-2-enoate (pH 8.3, 25°C, recombinant enzyme) [Mycobacterium tuberculosis]; 0.00536 mM for (2E)-3-(3,4-dihydroxyphenyl)prop-2-enoic acid (pH 8.3, 25°C, recombinant enzyme) [Mycobacterium tuberculosis]; 0.0054 mM for 2-(3-hydroxyphenyl)ethyl (2E)-3-(4-hydroxy-3-methoxyphenyl)prop-2-enoate (pH 8.3, 25°C, recombinant enzyme) [Mycobacterium tuberculosis]; 0.00564 mM for (2E)-3-(4-hydroxy-3-methoxyphenyl)prop-2-enoic acid (pH 8.3, 25°C, recombinant enzyme) [Mycobacterium tuberculosis]; 0.00567 mM for 2-(4-hydroxyphenyl)ethyl (2E)-3-(3-hydroperoxy-4-hydroxyphenyl)prop-2-enoate (pH 8.3, 25°C, recombinant enzyme) [Mycobacterium tuberculosis]; 0.00574 mM for 2-(3-hydroxyphenyl)ethyl (2E)-3-(4-hydroxyphenyl)prop-2-enoate (pH 8.3, 25°C, recombinant enzyme) [Mycobacterium tuberculosis]; 0.00592 mM for (2E)-3-(3,4-dihydroxyphenyl)prop-2-enoic acid (pH 8.3, 25°C, recombinant enzyme) [Mycobacterium tuberculosis]; 0.00605 mM for 4-coumaric acid (pH 8.3, 25°C, recombinant enzyme) [Mycobacterium tuberculosis]; 0.00609 mM for 2-(3-hydroxyphenyl)ethyl (2E)-3-(4-hydroxyphenyl)prop-2-enoate (pH 8.3, 25°C, recombinant enzyme) [Mycobacterium tuberculosis]; 0.0067 mM for (2E)-3-(3,4-dihydroxyphenyl)prop-2-enoic acid (pH 8.3, 25°C, recombinant enzyme) [Mycobacterium tuberculosis]; 0.00683 mM for 2-[3-[2-(3-hydroxyphenyl)ethoxy]phenyl]ethyl (2E)-3-(3,4-dihydroxyphenyl)prop-2-enoate (pH 8.3, 25°C, recombinant enzyme) [Mycobacterium tuberculosis]; 0.00705 mM for benzyl (2E)-3-(3-hydroperoxy-4-hydroxyphenyl)prop-2-enoate (pH 8.3, 25°C, recombinant enzyme) [Mycobacterium tuberculosis]; 0.00713 mM for (2E)-3-(4-hydroxy-3-methoxyphenyl)prop-2-enoic acid (pH 8.3, 25°C, recombinant enzyme) [Mycobacterium tuberculosis]
Ki: 0.00713 mM for 2-[4-[2-(4-hydroxyphenyl)ethoxy]phenyl]ethyl (2E)-3-(3,4-dihydroxyphenyl)prop-2-enoate (pH 8.3, 25°C, recombinant enzyme) [Mycobacterium tuberculosis]; 0.00726 mM for 2-(4-hydroxyphenyl)ethyl (2E)-3-(3-hydroperoxy-4-hydroxyphenyl)prop-2-enoate (pH 8.3, 25°C, recombinant enzyme) [Mycobacterium tuberculosis]; 0.00803 mM for 2-[3-[2-(3-hydroxyphenyl)ethoxy]phenyl]ethyl (2E)-3-(3,4-dihydroxyphenyl)prop-2-enoate (pH 8.3, 25°C, recombinant enzyme) [Mycobacterium tuberculosis]
Subunits: dimer (beta-CAs act as dimeric structures) [Mycobacterium tuberculosis]
pH optimum: 8.3 (assay at) [Mycobacterium tuberculosis]
Temperature optimum: 25 °C (assay at) [Mycobacterium tuberculosis]
Names used: beta-CA [Mycobacterium tuberculosis]; beta-carbonic anhydrase [Mycobacterium tuberculosis]; canA [Mycobacterium tuberculosis]; canB [Mycobacterium tuberculosis]; cynT [Mycobacterium tuberculosis]; mtcA1 [Mycobacterium tuberculosis]; mtcA2 [Mycobacterium tuberculosis]; MTCY373.03 [Mycobacterium tuberculosis]; Rv1248 [Mycobacterium tuberculosis]; Rv1284 [Mycobacterium tuberculosis]; Rv3273 [Mycobacterium tuberculosis]; Rv3588c [Mycobacterium tuberculosis]